MVB12A (multivesicular body subunit 12A)
Homo sapiens, PhosphoSitePlus regulatory sites

Protein type: Adaptor/scaffold
UniProt: Q96EY5

Modified sites with a known effect (6):
- T130 phosphorylation: RLSGKTKtVPGYLRI | domain DUF2464 | function: protein processing | note: inhibition of HIV-1 release and infectivity | PMID 18005716
- S163 phosphorylation: VPKPRGLsRDMQGLS | domain DUF2464 | function: protein processing | note: inhibition of HIV-1 release and infectivity | PMID 18005716
- S170 phosphorylation: SRDMQGLsLDAASQP | domain DUF2464 | function: protein processing | note: inhibition of HIV-1 release and infectivity | PMID 18005716
- Y204 phosphorylation: LRRNDSIyEASSLYG | domain DUF2464 | function: molecular association, regulation; intracellular localization | process: cytoskeletal reorganization | protein binding: SH3KBP1 (induced); CD2AP (induced) | note: important for ligand-mediated EGFR internalization and downregulation | PMID 16895919
- S207 phosphorylation: NDSIYEAsSLYGISA | domain DUF2464 | function: protein processing | note: inhibition of HIV-1 release and infectivity | PMID 18005716
- S232 phosphorylation: RFEGKSCsPLAFSAF | domain DUF2464 | function: protein processing | note: inhibition of HIV-1 release and infectivity | PMID 18005716
